Organism: Homo sapiens

Subunits:
Early growth response protein 1 (EGR1, UniProt P18146). Transcriptional regulator. Recognizes and binds to the DNA sequence 5'-CGCCCCCGC-3'(EGR-site). Activates the transcription of target genes whose products are required for mitogenesis and differentiation.
Histone acetyltransferase p300 (EP300, UniProt Q09472), EC 2.3.1.48. Functions as histone acetyltransferase and regulates transcription via chromatin remodeling. Acetylates all four core histones in nucleosomes. Histone acetylation gives an epigenetic tag for transcriptional activation. Mediates cAMP-gene regulation by binding specifically to phosphorylated CREB protein. Also functions as acetyltransferase for nonhistone targets. Acetylates 'Lys-131' of ALX1 and acts as its coactivator in the presence of CREBBP. Acetylates SIRT2 and is proposed to indirectly increase the transcriptional activity of TP53 through acetylation and subsequent attenuation of SIRT2 deacetylase function. Acetylates HDAC1 leading to its inactivation and modulation of transcription. Acts as a TFAP2A-mediated transcriptional coactivator in presence of CITED2. Plays a role as a coactivator of NEUROD1-dependent transcription of the secretin and p21 genes and controls terminal differentiation of cells in the intestinal epithelium. Promotes cardiac myocyte enlargement. Can also mediate transcriptional repression. Binds to and may be involved in the transforming capacity of the adenovirus E1A protein. In case of HIV-1 infection, it is recruited by the viral protein Tat. Regulates Tat's transactivating activity and may help inducing chromatin remodeling of proviral genes. Acetylates FOXO1 and enhances its transcriptional activity.

Enzyme or complex: EGR-EP300 complex